L10_leader - Vibrionales
Vibrionales, RegPrecise 3

Biological process: Ribosome biogenesis
Regulator family: RF00557
Regulator type: RNA regulatory element
Genomes: Vibrio fischeri ES114 (2 genes); Vibrio salmonicida LFI1238 (2 genes); Vibrio splendidus LGP32 (2 genes)

Regulated gene orthologs, most conserved first:
- rplJ (LSU ribosomal protein L10p (P0)): 3 of 3 genomes (VF_2416, VSAL_I2868, VS_2965)
- rplL (LSU ribosomal protein L7/L12 (P1/P2)): 3 of 3 genomes (VF_2415, VSAL_I2867, VS_2964)
